SynGO synapse annotation of Dlgap2
Organism: Mus musculus
Type: Gene Ontology causal activity model
Rationale: Figure 4 DLGAP2 regulates glutamate receptors localization at synapses. Literal "There was a clear downregulation of synaptic receptors GluR1 and NR1 in mutants, which may indicate that synaptic transmission is impaired (Figure 4A). Moreover, the levels of synaptic scaffold proteins Homer-1b/c and αCaMKII were also lower in the cortical synaptosomal fractions, which may imply a disruption to synaptic structures (Figure 4B)." Fig 5 DLGAP2 is essential for synapses formation Literal "Dlgap2-/-mice demonstrated a clear reduction of spine density (Figure 5B), indicating the pyramidal neurons received less excitable inputs in the OFC." Fig 6 DLGAP2 is essential for synaptic transmission Literal "We recorded AMPAR-mEPSCs in acute slices of the OFC. Clearly, our results with a lower peak mEPSC amplitude for Dlgap2-/-mice (Figure 6A,B) indicate that the postsynaptic responses of available synapses was weaker functionally. Fig 7b DLGAP2 is essential for synapses structure Literal "Strikingly, our results demonstrated a clear reduction in the length of the PSD in the OFC (Figure 7B).Additionally, the thickness of the PSD also had dramatic downregulation (Figure 7C). These results indicate the obvious deficits of postsynaptic ultra-structures in Dlgap2-/-mice.. Experimental description: All the experiments were done in mice Literal "We generated Dlgap2-/-mice (Figure 1A,B) by deleting exon 6 from the gene, the largest coding exon of the Dlgap2 gene."

Annotated activities:
1. activity of Dlgap2 [PMID 25071926]
   part of: modulation of chemical synaptic transmission [PMID 25071926]

Gene products: Dlgap2